Organism: Homo sapiens
Source: UniProt keyword, keyword

Members (53):
- AKAP6, ANK1, ART1, ASPH, ATP2A1, ATP2A2, ATP2A3, CALR, CALU, CAMK2B, CAMK2D, CAMK2G, CASQ1, CASQ2, CCDC78, CMYA5, DHRS7C, DMPK, FKBP1A, FKBP1B, FSD2, HAX1, HRC, HSP90B1, IRAG1, JPH1, JPH2, JSRP1, KLHL41, MANF, MRLN, MTMR12, NOL3, P3H2, PLN, REEP5, RTN2, RYR1, RYR2, RYR3, S100A1, SLC30A7, SLN, SRI, SRL, STIM1, STRIT1, SYNE2, THBS1, THBS4
- TMEM109, TMEM38A, TRDN

Category: Sarcoplasmic reticulum